A lipid-related gene of Mus musculus (LIPID MAPS Proteome Database).

EC Number: 2.4.99.9
Catalytic Activity: CMP-N-acetylneuraminate + beta-D-galactosyl- (1->4)-beta-D-glucosyl-(1<->1)-ceramide = CMP + alpha-N- acetylneuraminyl-(2->3)-beta-D-galactosyl-(1->4)-beta-D-glucosyl- (1<->1)-ceramide.
Disruption Phenotype: Mice are viable and fertile, and do not show any obvious abnormality apart from an increased sensitivity to insulin. {ECO:0000269 PubMed:12629211}.
Function: Catalyzes the formation of ganglioside GM3 (alpha-N- acetylneuraminyl-2,3-beta-D-galactosyl-1, 4-beta-D- glucosylceramide). {ECO:0000269 PubMed:12629211}.
Similarity: Belongs to the glycosyltransferase 29 family. {ECO:0000305}.
Subcellular Location: Golgi apparatus membrane {ECO:0000305}; Single-pass type II membrane protein {ECO:0000305}.
KEGG pathways: Glycosphingolipid biosynthesis - ganglio series; Metabolic pathways
Reactome pathways: Sialic acid metabolism
GO function: lactosylceramide alpha-2,3-sialyltransferase activity (ISS)
GO process: protein glycosylation (IEA); sialylation (ISS)
GO component: integral component of Golgi membrane (IEA)
Domains: Glycosyl transferase, family 29; Sialyltransferase

This is St3gal5, ST3 beta-galactoside alpha-2,3-sialyltransferase 5 (Mus musculus).